sulfoquinovose isomerase
KEGG ortholog K18479
Symbol: yihS
EC: 5.3.1.31

Reactions catalysed
- 6-Sulfo-beta-D-quinovose <=> 6-Deoxy-6-sulfo-D-fructose (R10765)
- 6-Sulfo-beta-D-quinovose <=> 6-Sulfo-D-rhamnose (R12996)

Pathways
- Sulfoquinovose metabolism (map00566)
- Metabolic pathways (map01100)

Modules
- Sulfoquinovose degradation, sulfoglycolytic Embden-Meyerhof pathway, beta-sulfoquinovose => (S)-DHPS (M01049)

Functional classification
- KEGG Orthology (KO) > Not Included in Pathway or Brite > Unclassified: metabolism > Enzymes with EC numbers
- Enzymes > 5. Isomerases > 5.3  Intramolecular oxidoreductases > 5.3.1  Interconverting aldoses and ketoses, and related compounds > 5.3.1.31  sulfoquinovose isomerase

Genes in model organisms
- Escherichia coli K-12 MG1655: yihS

Cross-references
- COG: COG2942
- GO: 0061593

References
- Denger K et al. Sulphoglycolysis in Escherichia coli K-12 closes a gap in the biogeochemical sulphur cycle. Nature 507:114-7 (2014) PMID:24463506
